cylindrospermopsin biosynthetic gene cluster from Cylindrospermopsis raciborskii AWT205 (MIBiG BGC0000978)

Organism: Cylindrospermopsis raciborskii AWT205 (NCBI taxon 478021)
Biosynthetic class: NRPS, Type I; PKS, Type I; other ('Alkaloid')
Locus: EU140798.1
Annotation: completeness complete, quality questionable.

Compounds
cylindrospermopsin: C15H21N5O7S, 415.1162 Da; SMILES C[C@H]1[C@H](C[C@@H]2C[C@@H](NC3=NC[C@H]1N23)[C@@H](C4=CC(=O)NC(=O)N4)O)OS(=O)(=O)O; bioactivity: cytotoxic, neurotoxic; database ids pubchem:115005, chemspider:26396261

Genes, in cluster order
cyrD (ABX60152.1; 1876 aa, + strand): polyketide synthase. predicted role: biosynthetic; domain order PKS_KS(Hybrid-KS) - PKS_AT - PKS_DH2 - PKS_KR - PKS_PP
cyrF (ABX60153.1; 1357 aa, + strand): polyketide synthase. predicted role: biosynthetic; domain order PKS_KS(Hybrid-KS) - PKS_AT - PKS_PP
cyrG (ABX60154.1; 478 aa, + strand): putative uracil ring formation
cyrI (ABX60155.1; 276 aa, + strand): proline dioxygenase-like protein
cyrK (ABX60156.1; 465 aa, - strand): multidrug exporter MatE. predicted role: transport
cyrL (ABX60157.1; 249 aa, + strand): transposase
cyrH (ABX60158.1; 476 aa, + strand): aminohydrolase
cyrJ (ABX60159.1; 259 aa, + strand): putative sulfotransferase
cyrA (ABX60160.1; 391 aa, + strand): amidinotransferase
cyrB (ABX60161.1; 2917 aa, + strand): mixed NRPS/PKS. predicted role: biosynthetic; domain order AMP-binding - PCP - PKS_KS(Hybrid-KS) - PKS_AT - PKS_DH2 - cMT - PKS_KR - PKS_PP
cyrE (ABX60162.1; 1888 aa, + strand): polyketide synthase. predicted role: biosynthetic; domain order PKS_KS(Hybrid-KS) - PKS_AT - PKS_DH2 - PKS_KR - PKS_PP
cyrC (ABX60163.1; 1667 aa, + strand): polyketide synthase. predicted role: biosynthetic; domain order PKS_KS(Hybrid-KS) - PKS_AT - PKS_KR - PKS_PP
cyrN (ABX60164.1; 199 aa, - strand): adenylylsulfate kinase
cyrO (ABX60165.1; 515 aa, + strand): CyrO

Assembly line
Module 0 on cyrB (NRPS type1): adenylation selecting guanidinoacetic acid [Activity assay]
Module 1 on cyrD (PKS modular): ketosynthase - acyltransferase - dehydratase - ketoreductase - ACP
Module 2 on cyrF (PKS modular): ketosynthase - acyltransferase - ACP
Module 3 on cyrB (PKS modular): ketosynthase - acyltransferase - dehydratase - ketoreductase - methyltransferase - ACP
Module 4 on cyrE (PKS modular): ketosynthase - acyltransferase - dehydratase - ketoreductase - ACP
Module 5 on cyrC (PKS modular): ketosynthase - acyltransferase - ketoreductase - ACP

References: PMID 18065631